PLEK (Homo sapiens): relations recorded in Comparative Toxicogenomics Database
This database curates links between chemicals and genes. Its gene-to-gene pairs are inferred by rule, often only because both genes are linked to the same chemical, so the cited papers may not show a direct effect.

PLEK has its state changed by F2.
PLEK is affected by CGP 52608 [PMID 28238834]; Licochalcone B [PMID 33647349]; Resveratrol [PMID 16051184, 23557933]; S-(1,2-dichlorovinyl)-L-cysteine [PMID 35811015]; Vincristine [PMID 23649840]; all-trans-retinoic acid [PMID 15498508, 16129123, 33167477]; benzo[a]pyrene [PMID 20064835, 22228805, 22316170]; beta-naphthoflavone [PMID 32858204]; bisphenol A [PMID 31675489]; cisplatin [PMID 27594783]; dioleoyl phosphatidic acid [PMID 8928743]; diuron [PMID 35967413]; guanosine 5'-[gamma-thio]triphosphate [PMID 8928743]; ivermectin [PMID 32959892]; lipopolysaccharide [PMID 35811015]; nickel atom [PMID 25583101]; nickel sulfate [PMID 16780908]; oleic acid [PMID 8928743]; paracetamol [PMID 26690555]; phorbol 13-acetate 12-myristate [PMID 8928743]; phosphatidylethanol analog [PMID 8928743]; pioglitazone [PMID 30031879]; quercetin [PMID 8928743]; tamibarotene [PMID 15498508, 17229644]; zoledronic acid [PMID 20977926].
PLEK is in a complex with RORA.